Reaction: 4-hydroxy-2-oxopentanoic acid = H(+) + pyruvate + acetaldehyde
Mass and charge balanced.
Compounds:
- 4-hydroxy-2-oxopentanoic acid (MNXM1364819; chebi:17655), C5H8O4, charge 0, SMILES CC(O)CC(=O)C(=O)O
- H(+) (MNXM1; mnx:PROTON), H, charge 1, SMILES [H+]
- pyruvate (MNXM23; chebi:15361), C3H3O3, charge -1, SMILES CC(=O)C(=O)[O-]
- acetaldehyde (MNXM75; chebi:15343), C2H4O, charge 0, SMILES CC=O

The same reaction in each source database:
- BiGG: Acetaldehyde + Pyruvate = 4-Hydroxy-2-oxopentanoate
- KEGG: Acetaldehyde + Pyruvate <=> 4-Hydroxy-2-oxopentanoate
- SABIO-RK: Pyruvate + Acetaldehyde = 4-Hydroxy-2-oxopentanoate
- VMH: 4-Hydroxy-2-oxopentanoate => Pyruvate + Acetaldehyde

Names: 4-hydroxy-2-oxopentanoate aldolase; 4-hydroxy-2-oxopentanoate pyruvate-lyase (acetaldehyde-forming); 4-hydroxy-2-oxoheptanedioate aldolase; 4-hydroxy-4-methyl-2-oxoglutarate aldolase; 4-hydroxy-2-oxovalerate aldolase
EC numbers: 4.1.2; 4.1.2.52 (4-hydroxy-2-oxoheptanedioate aldolase); 4.1.2.n4 (Transferred entry: 4.1.2.52); 4.1.3.17 (4-hydroxy-4-methyl-2-oxoglutarate aldolase); 4.1.3.39 (4-hydroxy-2-oxovalerate aldolase)
Source identifiers: BiGG HOPNTAL, KEGG R00750, SABIO-RK 1109, VMH HOPNTAL
MetaNetX MNXR195460
